Participants:
- 2-[(15S)-hydroxy-(5Z,8Z,11Z,13E)-eicosatetraenoyl]-sn-glycero-3-phosphocholine [2-[(15S)-hydroxy-(5Z,8Z,11Z,13E)-icosatetraenoyl]-sn-glycero-3-phosphocholine]: CHEBI:137584; formula C28H50NO8P, charge 0; SMILES CCCCC[C@H](O)/C=C/C=C\C/C=C\C/C=C\CCCC(=O)O[C@H](CO)COP(=O)([O-])OCC[N+](C)(C)C
- H2O [water]: CHEBI:15377; formula H2O, charge 0; SMILES O
- (15S)-hydroxy-(5Z,8Z,11Z,13E)-eicosatetraenoate [15(S)-HETE(1−)]: CHEBI:57409; formula C20H31O3, charge -1; SMILES CCCCC[C@H](O)/C=C/C=C\C/C=C\C/C=C\CCCC(=O)[O-]
- sn-glycerol 3-phosphocholine [choline alfoscerate]: CHEBI:16870; formula C8H20NO6P, charge 0; SMILES C[N+](C)(C)CCOP(=O)([O-])OC[C@H](O)CO
- H(+) [hydron]: CHEBI:15378; formula H, charge 1; SMILES [H+]
Reaction SMILES (left to right): CCCCC[C@H](O)/C=C/C=C\C/C=C\C/C=C\CCCC(=O)O[C@H](CO)COP(=O)([O-])OCC[N+](C)(C)C.[H]O[H]>>CCCCC[C@H](O)/C=C/C=C\C/C=C\C/C=C\CCCC(=O)[O-].C[N+](C)(C)CCOP(=O)([O-])OC[C@H](O)CO.[H+]
Status: approved, chemically balanced.

Enzymes curated in Swiss-Prot (7 proteins, 7 organisms):
- Homo sapiens (Human): PLA2G4A, Cytosolic phospholipase A2 (P47712; physiological direction left-to-right; experimental; PMID:27642067)
- Bos taurus (Bovine): PLA2G4A, Cytosolic phospholipase A2 (A4IFJ5; physiological direction left-to-right; by similarity)
- Equus caballus (Horse): PLA2G4A, Cytosolic phospholipase A2 (O77793; physiological direction left-to-right; by similarity)
- Mus musculus (Mouse): Pla2g4a, Cytosolic phospholipase A2 (P47713; physiological direction left-to-right; by similarity)
- Oryctolagus cuniculus (Rabbit): PLA2G4A, Cytosolic phospholipase A2 (Q9TT38; physiological direction left-to-right; by similarity)
- Pongo abelii (Sumatran orangutan) (Pongo pygmaeus abelii): PLA2G4A, Cytosolic phospholipase A2 (Q5R8A5; physiological direction left-to-right; by similarity)
- Rattus norvegicus (Rat): Pla2g4a, Cytosolic phospholipase A2 (P50393; physiological direction left-to-right; by similarity)

Literature: PMID:27642067

These participants make up RHEA:53700: 2-[(15S)-hydroxy-(5Z,8Z,11Z,13E)-eicosatetraenoyl]-sn-glycero-3-phosphocholine + H2O = (15S)-hydroxy-(5Z,8Z,11Z,13E)-eicosatetraenoate + sn-glycerol 3-phosphocholine + H(+)
